# Ganglioside GP1c(d20:0)

SwissLipids class SLM:000758565.
Synonyms: N-acetyl-alpha-neuraminosyl-(2->8)-N-acetyl-alpha-neuraminosyl-(2->3)-beta-D-galactosyl-(1->3)-N-acetyl-beta-D-galactosaminyl-(1->4)-[N-acetyl-alpha-neuraminosyl-(2->8)-N-acetyl-alpha-neuraminosyl-(2->8)-N-acetyl-alpha-neuraminosyl-(2->3)]-beta-D-galactosyl-(1->4)-beta-D-glucosyl-(1<->1')-ceramide(d20:0)(5-)
Parent class: Ganglioside GP1c
Formula: C102H165N7O63R
SMILES: [C@]1(O[C@]([C@@H]([C@H](C1)O)NC(C)=O)([C@@H]([C@H](O[C@]2(O[C@]([C@@H]([C@H](C2)O)NC(C)=O)([C@@H]([C@@H](CO)O)O)[H])C(=O)[O-])CO)O)[H])(O[C@H]3[C@H]([C@H](O[C@H]([C@@H]3O)O[C@@H]4[C@H]([C@H](O[C@@H]5[C@H](O[C@]6(O[C@]([C@@H]([C@H](C6)O)NC(C)=O)([C@@H]([C@H](O[C@]7(O[C@]([C@@H]([C@H](C7)O)NC(C)=O)([C@@H]([C@@H](CO)O[C@]8(O[C@]([C@@H]([C@H](C8)O)NC(C)=O)([C@@H]([C@@H](CO)O)O)[H])C(=O)[O-])O)[H])C(=O)[O-])CO)O)[H])C([O-])=O)[C@H]([C@H](O[C@@H]9[C@H](O[C@@H](OC[C@@H]([C@@H](CCCCCCCCCCCCCCCCC)O)NC(=O)*)[C@@H]([C@H]9O)O)CO)O[C@@H]5CO)O)O[C@H](CO)[C@@H]4O)NC(C)=O)CO)O)C([O-])=O
ChEBI: CHEBI:141695
Lipid structures in the class: 85